Complex: DNA-PK-Ku-eIF2-NF90-NF45 complex
Species: Homo sapiens
Database: CORUM
Description: NF90, in complex with NF45, interacts with DNA-PKcs and Ku and promotes formation of a complex on DNA.
Functions: DNA binding; nucleus; DNA repair; protein phosphorylation; protein autophosphorylation
Purification: anti bait coimmunoprecipitation; electrophoretic mobility supershift assay
Reference: PMID 9442054

Subunits (8):
- PRKDC (protein kinase, DNA-activated, catalytic subunit): DNA-dependent protein kinase catalytic subunit
- EIF2S2 (eukaryotic translation initiation factor 2 subunit beta): Eukaryotic translation initiation factor 2 subunit 2
- XRCC5 (X-ray repair cross complementing 5): X-ray repair cross-complementing protein 5
- EIF2S3 (eukaryotic translation initiation factor 2 subunit gamma): Eukaryotic translation initiation factor 2 subunit 3
- EIF2S1 (eukaryotic translation initiation factor 2 subunit alpha): Eukaryotic translation initiation factor 2 subunit 1
- ILF3 (interleukin enhancer binding factor 3): Interleukin enhancer-binding factor 3
- ILF2 (interleukin enhancer binding factor 2): Interleukin enhancer-binding factor 2
- XRCC6 (X-ray repair cross complementing 6): X-ray repair cross-complementing protein 6
